Lipid IV(A) biosynthesis in Pseudomonas savastanoi pv. phaseolicola (strain 1448A / Race 6) (Pseudomonas syringae pv. phaseolicola (strain 1448A / Race 6))

Class: Glycolipid biosynthesis

Sub-pathway: lipid IV(A) from (3R)-3-hydroxytetradecanoyl-[acyl-carrier-protein] and UDP-N-acetyl-alpha-D-glucosamine
Step 1 of 6: Acyl-[acyl-carrier-protein]--UDP-N-acetylglucosamine O-acyltransferase, gene lpxA (PSPPH_3828), UniProt Q48F71, EC 2.3.1.129
  a (3R)-hydroxyacyl-[ACP] + UDP-N-acetyl-alpha-D-glucosamine = a UDP-3-O-[(3R)-3-hydroxyacyl]-N-acetyl-alpha-D-glucosamine + holo-[ACP] [RHEA:67812]
  Location: Cytoplasm
  Function: Involved in the biosynthesis of lipid A, a phosphorylated glycolipid that anchors the lipopolysaccharide to the outer membrane of the cell.
  Evidence for the pathway: by sequence model
Step 2 of 6: UDP-3-O-acyl-N-acetylglucosamine deacetylase, gene lpxC (PSPPH_4102), UniProt Q48EG4, EC 3.5.1.108
  a UDP-3-O-[(3R)-3-hydroxyacyl]-N-acetyl-alpha-D-glucosamine + H2O = a UDP-3-O-[(3R)-3-hydroxyacyl]-alpha-D-glucosamine + acetate [RHEA:67816]
  Cofactors: Zn(2+)
  Function: Catalyzes the hydrolysis of UDP-3-O-myristoyl-N-acetylglucosamine to form UDP-3-O-myristoylglucosamine and acetate, the committed step in lipid A biosynthesis.
  Evidence for the pathway: by sequence model
Step 4 of 6: UDP-2,3-diacylglucosamine hydrolase, gene lpxH (PSPPH_1676), UniProt Q48L09, EC 3.6.1.54
  UDP-2-N,3-O-bis[(3R)-3-hydroxytetradecanoyl]-alpha-D-glucosamine + H2O = 2-N,3-O-bis[(3R)-3-hydroxytetradecanoyl]-alpha-D-glucosaminyl 1-phosphate + UMP + 2 H(+) [RHEA:25213]
  Cofactors: Mn(2+)
  Location: Cell inner membrane; Peripheral membrane protein; Cytoplasmic side
  Function: Hydrolyzes the pyrophosphate bond of UDP-2,3-diacylglucosamine to yield 2,3-diacylglucosamine 1-phosphate (lipid X) and UMP by catalyzing the attack of water at the alpha-P atom. Involved in the biosynthesis of lipid A, a phosphorylated glycolipid that anchors the lipopolysaccharide to the outer membrane of the cell.
  Evidence for the pathway: by sequence model
Step 6 of 6: Tetraacyldisaccharide 4'-kinase, gene lpxK (PSPPH_1628), UniProt Q48L54, EC 2.7.1.130
  a lipid A disaccharide + ATP = a lipid IVA + ADP + H(+) [RHEA:67840]
  Evidence for the pathway: by sequence model
